Receptor-type tyrosine-protein phosphatase gamma (gene PTPRG, UniProt P23470, HMDBP08944, locus 3p21-p14); also called Protein-tyrosine phosphatase gamma, R-PTP-gamma

Organism: Homo sapiens
Type: enzyme
EC: 3.1.3.48
Location: Membrane; Single-pass type I membrane protein (Probable)
General function: Involved in phosphatase activity
Specific function: Possesses tyrosine phosphatase activity.
Domains: fn3 (PF00041), Carb_anhydrase (PF00194), Y_phosphatase (PF00102)

Reactions
Protein tyrosine phosphate + Water = protein tyrosine + Phosphate (experimental data)

Associated metabolites
Phosphate; Water

Gene Ontology
Biological process: transmembrane receptor protein tyrosine kinase signaling pathway
Cellular component: integral to plasma membrane
Function: phosphatase activity; phosphoprotein phosphatase activity; phosphoric ester hydrolase activity; hydrolase activity; protein tyrosine phosphatase activity; catalytic activity; hydrolase activity, acting on ester bonds
Molecular function: transmembrane receptor protein tyrosine phosphatase activity
Process: protein amino acid dephosphorylation; dephosphorylation; phosphate metabolic process; phosphorus metabolic process; cellular metabolic process; metabolic process

References
PMID 15489334, PMID 19413330, PMID 17974005, PMID 16335952, PMID 16641997, PMID 2169617, PMID 2170109, PMID 19167335, PMID 8382771, PMID 8833149